Pathway figure: Schematic depicting the multiple functions of glycoproteins in host-pathogen interaction
Paper: Role of Protein Glycosylation in Host-Pathogen Interaction. Borong Lin, et al. Cells. 2020 Apr;9(4):1022. PMC7226260, F2

Caption: Schematic depicting the multiple functions of glycoproteins in host-pathogen interaction. (1) Glycoproteins surround the host cell act as barriers to inhibit pathogen adhesion, growth or kill pathogens; (2) alternatively these glycoproteins are recognized by pathogens to promote infection; (3) pathogen cell-surface or secreted glycoproteins directly cause disease; (4) alternatively these pathogen glycoproteins are recognized by host receptors to trigger defense responses; (5) pathogens also secrete non-glycoproteins to hosts and, subsequently be glycosylated in host endoplasmic reticulum (ER) before they turn pathogenic; (6) proteins secreted from pathogens can target and glycosylate key proteins of host intracellular signal pathway to cause disease.
